Ro 20683
Homo sapiens, Comparative Toxicogenomics Database, MeSH C006266

Interactions in context:
- BCHE gene mutant form inhibits the reaction [Ro 20683 results in decreased activity of BCHE protein] (PMID 7205429, 7205429)
